MKNK2 (Homo sapiens): relations recorded in PhosphoSitePlus

MKNK2 changes the state of EIF4E [PMID 7782323, 9155017, 11154262, 11463832, 11606200, 11723111 and 42 more].
MKNK2 controls phosphorylation of EIF4E [PMID 7782323, 9155017, 11154262, 11463832, 11606200, 11723111 and 42 more]; PLEC [PMID 18669648, 19651622, 20058876, 20068231, 20860994, 21712546 and 14 more]; SFPQ [PMID 17965020, 18669648, 21406692, 23186163, 23312004, 23749302 and 3 more]; SPRY2 [PMID 16479008, 17255109, 19690147, 19864419, 23312004, 37045830].
MKNK2 has its phosphorylation controlled by MTOR [PMID 21983960, 22496350, 23312004, 24719451, 24782546, 25850435 and 1 more].